Kinetic measurements of one enzymatic reaction
Sus scrofa: alcohol dehydrogenase (NADP+) (EC 1.1.1.2).
  forward direction; rate law Michaelis-Menten; pH 7, 25 °C; concentration(4-Nitroso-N-phenylaniline) 0 to 0.0001 M, Km(4-Nitroso-N-phenylaniline) 2.2e-05 M, kcat 64 s^-1, concentration(NADPH) 0.0001 M

Reaction: H+ + NADPH + 4-Nitroso-N-phenylaniline <-> NADP+ + 4-Aminodiphenylamine (SABIO-RK)